CMP-3-deoxy-D-manno-octulosonate biosynthesis in Herminiimonas arsenicoxydans

Class: Nucleotide-sugar biosynthesis

Sub-pathway: CMP-3-deoxy-D-manno-octulosonate from 3-deoxy-D-manno-octulosonate and CTP
Step 1 of 1: 3-deoxy-manno-octulosonate cytidylyltransferase, gene kdsB (HEAR2488), UniProt A4G7X9, EC 2.7.7.38
  3-deoxy-alpha-D-manno-oct-2-ulosonate + CTP = CMP-3-deoxy-beta-D-manno-octulosonate + diphosphate [RHEA:23448]
  Location: Cytoplasm
  Evidence for the pathway: by sequence model
